Organism: Pseudomonas aeruginosa PAO1
Location: Cytoplasmic
Specific function: protein binding

Protein: conserved hypothetical protein (PA1623)